Pathway figure: Pathological progression of MASH is progressive
Paper: Multifaceted Interactions Between Bile Acids, Their Receptors, and MASH: From Molecular Mechanisms to Clinical Therapeutics. Xuan Tang, et al. Molecules. 2025 Aug;30(15). PMC12348650, F1
Text mining of the figure suggests these Homo sapiens genes: LDLR, VDR, TLR4, S1PR2

Caption: The pathological progression of MASH is progressive. As shown, FXR inhibits SREBP-1c expression and activates the low-density lipoprotein receptor (LDLR), thereby reducing abnormal lipid accumulation in the liver. When lipid accumulation in the healthy liver exceeds a certain threshold, it triggers an inflammatory cascade that further drives liver fibrosis. CAR and FXR exert anti-inflammatory effects by activating the Nrf2 pathway and inhibiting NF-kB signaling, respectively. In contrast, LCA and CDCA activate MAPK and TLR4 signaling pathways, respectively, and exacerbate inflammatory responses. FXR and VDR inhibit TGF-β1 and COLIα1, respectively. Energy metabolism and insulin sensitivity are inextricably linked to the process. FXR enhances insulin sensitivity by inhibiting PEPCK and G6Pase transcriptional activity, while CDCA and S1PR2 enhance insulin sensitivity by activating the PI3K/Akt pathway. In contrast, PXR decreases insulin sensitivity by inhibiting INSR signaling. In intestinal epithelial cells, TGR5 promotes GLP-1 secretion and enhances insulin sensitivity. In addition, TGR5 promotes energy consumption by activating the cAMP-PKA pathway and regulating extracellular signal-regulated kinases 1 and 2 (ERK1/2) activity. Bile acids synthesized from cholesterol in hepatocytes are actively transported into bile by BSEP. BA uptake from the intestine is mainly mediated by ASBT, while OSTα/OSTβ is responsible for BA export from the basolateral membrane to the portal vein. Hepatocytes re-uptake bile acids from portal vein blood through NTCP to complete hepatointestinal circulation. Overall, bile acids and their specific receptors play a central role in the pathological evolution of MASH by finely regulating lipid metabolism, inflammation, fibrotic processes, and energy homeostasis at multiple levels. Arrow: This refers to an increase in energy metabolism after receptors regulate pathways
